GMP biosynthesis via salvage pathway in Yersinia pestis (strain Pestoides F)

Class: Purine metabolism

Sub-pathway: GMP from guanine
Step 1 of 1: Xanthine-guanine phosphoribosyltransferase, gene gpt (YPDSF_2854), UniProt A4TPK4, EC 2.4.2.-, 2.4.2.22
  guanine + 5-phospho-alpha-D-ribose 1-diphosphate => GMP + diphosphate [RHEA:25424]
  xanthine + 5-phospho-alpha-D-ribose 1-diphosphate => XMP + diphosphate [RHEA:10800]
  hypoxanthine + 5-phospho-alpha-D-ribose 1-diphosphate => IMP + diphosphate [RHEA:17973]
  Cofactors: Mg(2+)
  Location: Cell inner membrane; Peripheral membrane protein
  Function: Purine salvage pathway enzyme that catalyzes the transfer of the ribosyl-5-phosphate group from 5-phospho-alpha-D-ribose 1-diphosphate (PRPP) to the N9 position of the 6-oxopurines guanine and xanthine to form the corresponding ribonucleotides GMP (guanosine 5'-monophosphate) and XMP (xanthosine 5'-monophosphate), with the release of PPi. To a lesser extent, also acts on hypoxanthine.
  Evidence for the pathway: by sequence model
